MNXR135356: reaction in the MetaNetX namespace

Reaction: 5alpha-Cholestan-5,6beta-diol = 5,6beta-epoxy-5beta-cholestane
Not balanced or not checked.
Compounds:
- 5alpha-Cholestan-5,6beta-diol (MNXM10346; seedM:cpd12726)
- 5,6beta-epoxy-5beta-cholestane (MNXM6121; chebi:28033), C27H46O, charge 0, SMILES CC(C)CCC[C@@H](C)[C@H]1CC[C@H]2[C@@H]3C[C@H]4O[C@]45CCCC[C@]5(C)[C@H]3CC[C@]12C
EC numbers: 3.3.2.-

The same reaction in each source database:
- ModelSEED rxn06787: 5,6beta-Epoxy-5beta-cholestane = 5alpha-Cholestan-5,6beta-diol
